One subsystem of OptFlux repository model iLC915, a genome-scale metabolic model of Komagataella phaffii GS115: 4 reactions.

1. (S)-Malate peroxisomal transport
   H+_H [peroxisome] + (S)-Malate_C4H6O5 [peroxisome] <-> (S)-Malate_C4H6O5 [cytoplasm]

2. NH3 peroxisomal transport
   NH3 [peroxisome] -> NH3_NH3 [cytoplasm]

3. Pyruvate peroxisomal transport
   Pyruvate [peroxisome] -> Pyruvate_C3H4O3 [cytoplasm]

4. Oxaloacetate peroxisomal transport
   H+_H [peroxisome] + Oxaloacetate_C4H4O5 [cytoplasm] <-> Oxaloacetate_C4H4O5 [peroxisome]

Subsystem: Peroxisomal trasnport